Sarin
Mammalia, Comparative Toxicogenomics Database, MeSH D012524

Interactions in context:
- PON1 protein alternative form results in decreased susceptibility to Sarin (PMID 27083144)
- PON1 protein alternative form results in increased metabolism of Sarin (PMID 27083144)
